REG3G
Organism: Homo sapiens
Identifier: Q6UW15
Protein name: Regenerating islet-derived protein 3-gamma

Regulation collected from pathway and interaction resources:
FOXA2 (Hepatocyte nuclear factor 3-beta) induces transcription of REG3G [ExTRI, Pavlidis2021; PMID 16410542]

Intercellular roles and location: ecm, extracellular, intracellular, secreted